MNXR133627: carboxylesterase

Reaction: acyclovir + L-valine + H(+) = valacyclovir + H2O
Mass and charge balanced.
Compounds:
- acyclovir (MNXM10579; chebi:2453), C8H11N5O3, charge 0, SMILES NC1=NC2=C(N=CN2COCCO)C(=O)N1
- L-valine (MNXM199; chebi:57762), C5H11NO2, charge 0, SMILES CC(C)[C@H]([NH3+])C(=O)[O-]
- H(+) (MNXM1; mnx:PROTON), H, charge 1, SMILES [H+]
- valacyclovir (MNXM22417; chebi:233453), C13H21N6O4, charge 1, SMILES CC(C)[C@H]([NH3+])C(=O)OCCOCN1C=NC2=C1N=C(N)NC2=O
- H2O (WATER; mnx:WATER), H2O, charge 0, SMILES [H]O[H]
EC numbers: 3.1.1; 3.1.1.1 (carboxylesterase); 3.1.1.43 (alpha-amino-acid esterase)

The same reaction in each source database:
- Rhea 83871: valacyclovir + H2O = acyclovir + L-valine + H(+)
- SABIO-RK 8017: H2O + Valacyclovir = L-Valine + Acyclovir
